# dTDP-4-keto-6-deoxy-L-hexose 4-reductase
KEGG ortholog K19857
Symbol: aveBIV, avrE

## Reactions catalysed
  dTDP-3-O-methyl-4-oxo-2,6-dideoxy-L-mannose <=> dTDP-L-oleandrose (R11042)

## Pathways
  Polyketide sugar unit biosynthesis (map00523)
  Metabolic pathways (map01100)
  Biosynthesis of secondary metabolites (map01110)
  Biosynthesis of nucleotide sugars (map01250)

## Modules
  dTDP-L-oleandrose biosynthesis (M00799)

## References
  Wohlert S et al. Insights about the biosynthesis of the avermectin deoxysugar L-oleandrose through heterologous expression of Streptomyces avermitilis deoxysugar genes in Streptomyces lividans. Chem Biol 8:681-700 (2001) doi:10.1016/S1074-5521(01)00043-6
  Ikeda H et al. Organization of the biosynthetic gene cluster for the polyketide anthelmintic macrolide avermectin in Streptomyces avermitilis. Proc Natl Acad Sci U S A 96:9509-14 (1999) doi:10.1073/pnas.96.17.9509
